1,3-dihydroxy-2-hydroxymethylpropyl-2-ammonium 2-((R)-3-cyclo-hexyl-1-phenylpropyl)-1,3-dioxo-2,3-dihydro-1H-isoindole-5-carboxylate monohydrate
Mus musculus, Comparative Toxicogenomics Database, MeSH C503118

1,3-dihydroxy-2-hydroxymethylpropyl-2-ammonium 2-((R)-3-cyclo-hexyl-1-phenylpropyl)-1,3-dioxo-2,3-dihydro-1H-isoindole-5-carboxylate monohydrate results in decreased expression of protein:
- Ighe, Il5 (PMID 15821026)
